# The N-terminal 4 TMS Membrane Protein (4TMP) Family (TC 9.B.176)

Transporter Classification Database family. Class 9: Incompletely Characterized Transport Systems; subclass 9.B: Putative transport proteins.

The 4TMP family consists of proteins from bacteria and archaea with four clear N-terminal TMSs followed by a large hydrophilic domain. This is the DUF2254 or COG4325 Family.